Pathway figure: Schematic of neural control of immune homeostasis by ARR-1 signaling
Paper: Endoplasmic Reticulum Stress Pathway Required for Immune Homeostasis Is Neurally Controlled by Arrestin-1. Varsha Singh, et al. J Biol Chem. 2012 Sep 28;287(40):33191-33197. PMC3460425, F7

Caption: Schematic of neural control of immune homeostasis by ARR-1 signaling. In addition to OCTR-1, at least another receptor may signal through ARR-1 in ASH and ASI neurons to control abu gene expression. ARR-1 function in AQR, PQR, and URX neurons appears to play only a small role in the control of abu genes, whereas ARR-1 function in ADF and AFD neurons plays a more important role. ARR-1 signaling in ADF neurons also partially regulates longevity. Chemosensory ADF and thermosensory AFD neurons have unidentified receptors that may be regulated by ARR-1 to control abu gene expression and immune homeostasis.
